Text mining of the figure suggests these Homo sapiens genes: IGF1, IRS1, STAT3, GSK3B

Caption: Inflammation and muscle protein turnover. Classical muscle wasting cytokines include TWEAK, TNFα, and IL-6. High concentrations of these cytokines may down-regulate mRNA translation and muscle protein synthesis through inhibition of the PI3K/Akt pathway resulting in GSK3β inhibition of translation and reduced mTOR activation. Increased FOXO nuclear localization along with classical NF-κB and p38 MAPK activity increases transcription of atrophy-related genes (i.e., MuRF1, MAFbx). An imbalance where catabolic signaling exceeds anabolic signaling can lead to muscle atrophy. 4E-BP1, 4E binding protein 1; FOXO, forkhead box O; GSK-3β, glycogen synthase kinase 3β; IGF-1, insulin-like growth factor 1; IL-6, interleukin-6; IRS-1, insulin receptor substrate 1; MAFbx, muscle atrophy F-box; mTOR, mammalian target of rapamycin; MuRF1, muscle ring finger 1; NF-κB, nuclear factor-κB; p38 MAPK, p38 mitogen-activated protein kinase; p70S6K, p70 ribosomal protein S6 kinase; PI3K, phosphoinositide 3-kinase; STAT3, signal transducer and activator of transcription 3; TNFα, tumor necrosis factor-α; TWEAK, TNF-like weak inducer of apoptosis.
Paper: Divergent Roles of Inflammation in Skeletal Muscle Recovery From Injury. Emily E. Howard, et al. Front Physiol. 2020;11:87. PMC7031348, F2
Pathway figure: Inflammation and muscle protein turnover
